Organism: Fusobacterium nucleatum subsp. nucleatum (strain ATCC 25586 / DSM 15643 / BCRC 10681 / CIP 101130 / JCM 8532 / KCTC 2640 / LMG 13131 / VPI 4355)

Sub-pathway: (S)-lactate from pyruvate
Step 1 of 1: L-lactate dehydrogenase, gene ldh (FN1169), UniProt Q8RED8, EC 1.1.1.27
  (S)-lactate + NAD(+) = pyruvate + NADH + H(+) [RHEA:23444]
  Location: Cytoplasm
  Evidence for the pathway: by sequence model

Pathway: pyruvate fermentation to lactate (fermentation) in Fusobacterium nucleatum subsp. nucleatum (strain ATCC 25586 / DSM 15643 / BCRC 10681 / CIP 101130 / JCM 8532 / KCTC 2640 / LMG 13131 / VPI 4355).
